A compound

Properties
  Formula: C7H6O7
  Exact mass: 202.0114
  Mol weight: 202.12

Reactions
  2-Pyrone-4,6-dicarboxylate + H2O <=> this compound (R04277, EC 3.1.1.57)
  4-Carboxy-4-hydroxy-2-oxoadipate <=> this compound + H2O (R04478, EC 4.2.1.83)
  this compound <=> (1E,3E)-4-Hydroxybuta-1,3-diene-1,2,4-tricarboxylate (R07839, EC 5.3.2.8)
  4-Carboxy-2-hydroxy-6-methoxy-6-oxohexa-2,4-dienoate + H2O <=> this compound + Methanol (R09273)
  Gallate + Oxygen <=> this compound (R09565, EC 1.13.11.57, 1.13.11.8)

Pathways
  Benzoate degradation (map00362)
  Aminobenzoate degradation (map00627)
  Metabolic pathways (map01100)
  Microbial metabolism in diverse environments (map01120)

The compound described above: (1E)-4-Oxobut-1-ene-1,2,4-tricarboxylate
KEGG compound C04434
Also called: 4-Oxalomesaconate; 4-Oxalmesaconic acid

Comment
  4-Carboxy-2-hydroxy-cis,cis-muconate (enol tautomer)

Cross-references
  CAS: 85179-60-8
  PubChem: 7065
  ChEBI: 15668
  PDB-CCD: NQM[PDBj]
  J-GLOBAL: J82.431C
